EC 1.14.11.64: glutarate dioxygenase (BRENDA)
Reaction: Glutarate + 2-oxoglutarate + O2 = (S)-2-hydroxyglutarate + succinate + CO2
Class: Oxidoreductases > Acting on paired donors, with incorporation or reduction of molecular oxygen > With 2-oxoglutarate as one donor, and incorporation of one atom of oxygen into each donor
Synonyms: csiD, GlaH, glutarate 2-hydroxylase
MetaCyc pathways: L-lysine degradation I; glutarate degradation

Protein:
- glaH (P76621); Escherichia coli [Knorr 2018]
- glaH (Q88IU0); Pseudomonas putida [Zhang 2019]

Substrates and products:
- no substrates: oxalate, malonate, succinate, adipate, and pimelate; Escherichia coli [Knorr 2018]
- glutarate + 2-oxoglutarate + O2 -> (S)-2-hydroxyglutarate + succinate + CO2; Pseudomonas putida, Escherichia coli [Zhang 2019, Knorr 2018]

Inhibitors (-):
- (S)-2-hydroxyglutarate (weak product inhibition); Escherichia coli [Knorr 2018]
- N-oxalyl-glycine; Escherichia coli [Knorr 2018]

KM:
- 0.1 mM for 2-oxoglutarate (pH 7.2, 30°C); Escherichia coli [Knorr 2018]
- 0.65 mM for Glutarate (pH 7.2, 30°C); Escherichia coli [Knorr 2018]

Specific activity:
- 0.053 µmol/min/mg (pH 7.2, 30°C); Escherichia coli [Knorr 2018]

Function:
- metabolism (GntR family protein, CsiR, and LysR family protein, GcdR, regulate the catabolism of glutarate by repressing the transcription of csiD and lhgO, two key genes in the glutarate hydroxylation pathway, and by activating the transcription of gcdH and gcoT, two key genes in the glutaryl-CoA dehydrogenation pathway, respectively); Pseudomonas putida [Zhang 2019]
- physiological function (during catabolism of lysine to succinate, CsiD acts as an 2-oxoglutarate-dependent dioxygenase catalysing hydroxylation of glutarate to L-2-hydroxyglutarate. Repression of the pathway by CsiR is relieved upon glutarate binding. In a knockout strain, with carbon starvation and entry into the stationary phase, the intracellular concentration of glutarate accumulates to much higher levels than compared to the wild-type); Escherichia coli [Knorr 2018]

Crystal structure:
- in complex with glutarate, succinate, and the inhibitor N-oxalyl-glycine; Escherichia coli [Knorr 2018]

Names used:
- csiD; Pseudomonas putida, Escherichia coli [Zhang 2019, Knorr 2018]
- GlaH; Pseudomonas putida, Escherichia coli [Zhang 2019, Knorr 2018]
- glutarate 2-hydroxylase; Escherichia coli [Knorr 2018]

References:
[Zhang 2019] Zhang, M.; Kang, Z.; Guo, X.; Guo, S.; Xiao, D.; Liu, Y.; Ma, C.; Gao, C.; Xu, P. Regulation of glutarate catabolism by GntR family regulator CsiR and LysR family regulator GcdR in Pseudomonas putida KT2440 (2019), mBio, 10, e01570 .
[Knorr 2018] Knorr, S.; Sinn, M.; Galetskiy, D.; Williams, R.; Wang, C.; Mueller, N.; Mayans, O.; Schleheck, D.; Hartig, J. Widespread bacterial lysine degradation proceeding via glutarate and L-2-hydroxyglutarate (2018), Nat. Commun., 9, 5071 .